Collagen biosynthesis and modifying enzymes (part 5 of 9)

Organism: Homo sapiens
Source: Reactome R-HSA-1650814; GO: collagen fibril organization (GO:0030199)

Part of: Collagen formation

Steps, following the curated links (steps without a link are placed after those that make their inputs), 23 in all:

(12) Prolyl 4-hydroxylase converts collagen prolines to 4-hydroxyprolines
Inputs: P4HB:Collagen propeptides + O2 + 2OG
Outputs: SUCCA + CO2 + 4-Hyp collagen propeptides:P4HB
Takes place in: endoplasmic reticulum lumen
Catalyst: Prolyl 4-hydroxylases, procollagen-proline 4-dioxygenase activity (EC 1.14.11.2)
Collagen was for many years considered the only source of 4-hydroxyproline (4-Hyp) in animals. Though it is now known that other proteins such as C1q and elastin also contain 4-Hyp, collagen is by far the major source (Adams & Frank 1980). 4-Hyp is required for collagen stability at physiological temperatures. The abundance of Hyp in animal proteins is ~4%, making it more abundant than the amino-acids Cys, Gln, His, Met, Phe, Trp and Tyr (McCaldon & Argos 1988). In collagen Hyp abundance is much higher at ~38% (Ramshaw et al. 1998). Full collagen proline hydroxylation significantly raises the melting temperature (Tm) by stabilizing the collagen triple helix (Berg & Prockop 1973a), a process that has been studied extensively using synthetic collagen peptides (Sakakibara et al. 1973, Holmgren et al. 1998) and is well understood at the structural level (Shoulders & Raines 2009). Collagen 4-Hyp content is relatively stable, with small differences between collagen types. Collagen type I has approximately 1 4-Hyp for every 10 residues, roughly 50% of available prolines (Kivirikko et al. 1992). Conversion of Pro to (2S,4R)-4-hydroxyproline (4-Hyp) is the most prevalent posttranslational modification in humans, catalyzed by prolyl 4-hydroxylase (P4H). Mammalian prolyl 4-hydroxylase is an alpha2 beta2 tetramer (Berg & Prockop 1973b). The 59-kDa alpha subunit contains the substrate-binding domain and the enzymic active site (Helaakoski et al. 1989). Humans and most other vertebrates have three isoforms of the alpha subunit, isoform alpha-1 is the most prevalent. The pair of alpha subunits can be any of the three isoforms (Gorres & Raines 2010). The 55-kDa beta subunit is protein disulphide isomerase (PDI), which has additional functions in collagen formation. As part of P4H it retains the tetramer in the ER lumen and maintains the otherwise insoluble alpha subunit in an active form (Vuori et al. 1992, Nietfeld & Kemp 1981). P4H is a member of the non-heme iron(II), alpha-ketoglutarate-dependent dioxygenase family. Molecular oxygen (O2), 2-oxoglutarate (alpha-ketoglutarate) and iron(II) are required for its activity (Hutton & Udenfriend 1966). During the reaction, alpha-ketoglutarate is oxidatively decarboxylated producing succinate and CO2 (Rhoads & Udenfriend 1968, Gorres & Raines 2010). Ascorbate is required as a cofactor but not consumed (Kivirikko et al 1989). The minimum substrate required for hydroxylation is an Xaa-Pro-Gly tripeptide, with Pro preferred in the Xaa position, though hydroxylation can occur at lower rates with a variety of residues at this position (Kivirikko et al. 1972). A number of other peptides, notably elastin, are substrates for P4H (Bhatnagar 1978).
For brevity, all forms of collagen propeptide are shown as having 3X 4-Hyp residues following the action of P4H.
Where:
  P4HB:Collagen propeptides = complex of Collagen propeptides, P4HB
  Collagen propeptides = any of COL1A1(23-1464), COL1A2(23-1366), COL3A1(24-1466), COL10A1, COL2A1(26-1487), COL5A1(38-1838), COL6A1, COL7A1, COL8A1(28-744), COL9A1, COL11A1(36-1806), COL12A1, COL13A1, COL14A1, COL15A1(28-1388), COL16A1, COL17A1(1-1497), COL18A1(24-1754), COL19A1, COL20A1, COL21A1, COL22A1, COL23A1, COL24A1, COL25A1(1-654), COL26A1, COL27A1(42-1860), COL28A1(24-1125), COL4A2(26-1712), COL5A2(27-1499), COL6A2, COL8A2, COL9A2, COL11A2(28-1736), COL4A3(29-1670), COL5A3, COL6A3(26-3177), COL9A3, COL4A4, COL4A5, COL6A5, COL4A6, COL6A6, COL4A1(24-1669)
  2OG = 2-oxoglutarate(2-)
  SUCCA = succinate(2-)
  4-Hyp collagen propeptides:P4HB = complex of P4HB, 4-Hyp collagen propeptides
  4-Hyp collagen propeptides = any of 3x4Hyp-COL1A1(23-1464), 3x4Hyp-COL2A1(26-1487), 3x4Hyp-COL3A1(24-1466), 3x4Hyp-COL9A1, 3x4Hyp-COL5A1(38-1838), 3x4Hyp-COL6A1, 3x4Hyp-COL7A1, 3x4Hyp-COL8A1(28-744), 3x4Hyp-COL10A1, 3x4Hyp-COL11A1(36-1806), 3x4Hyp-COL12A1, 3x4Hyp-COL13A1, 3x4Hyp-COL14A1, 3x4Hyp-COL19A1, 3x4Hyp-COL15A1(28-1388), 3x4Hyp-COL16A1, 3x4Hyp-COL17A1(1-1497), 3x4Hyp-COL18A1(24-1754), 3x4Hyp-COL20A1, 3x4Hyp-COL21A1, 3x4Hyp-COL22A1, 3x4Hyp-COL23A1, 3x4Hyp-COL24A1, 3x4Hyp-COL25A1(1-654), 3x4Hyp-COL26A1, 3x4Hyp-COL27A1(42-1860), 3x4Hyp-COL28A1, 3x4Hyp-COL1A2(25-1366), 3x4Hyp-COL4A2(26-1712), 3x4Hyp-COL9A2, 3x4Hyp-COL5A2(27-1499), 3x4Hyp-COL6A2, 3x4Hyp-COL8A2, 3x4Hyp-COL11A2, 3x4Hyp-COL4A3, 3x4Hyp-COL5A3, 3x4Hyp-COL6A3(26-3176), 3x4Hyp-COL9A3, 3x4Hyp-COL4A4, 3x4Hyp-COL4A5, 4Hyp-COL6A5, 3x4Hyp-COL4A6, 4Hyp-COL6A6, 3x4Hyp-COL4A1(28-1669)
  3x4Hyp-COL1A1(23-1464): with 3 x (2S,4R)-4-hydroxyproline
  3x4Hyp-COL2A1(26-1487): with 3 x (2S,4R)-4-hydroxyproline
  3x4Hyp-COL3A1(24-1466): with 3 x (2S,4R)-4-hydroxyproline
  3x4Hyp-COL9A1: with 3 x (2S,4R)-4-hydroxyproline
  3x4Hyp-COL5A1(38-1838): with 3 x (2S,4R)-4-hydroxyproline
  3x4Hyp-COL6A1: with 3 x (2S,4R)-4-hydroxyproline
  3x4Hyp-COL7A1: with 3 x (2S,4R)-4-hydroxyproline
  3x4Hyp-COL8A1(28-744): with 3 x (2S,4R)-4-hydroxyproline
  3x4Hyp-COL10A1: with 3 x (2S,4R)-4-hydroxyproline
  3x4Hyp-COL11A1(36-1806): with 3 x (2S,4R)-4-hydroxyproline
  3x4Hyp-COL12A1: with 3 x (2S,4R)-4-hydroxyproline
  3x4Hyp-COL13A1: with 3 x (2S,4R)-4-hydroxyproline
  3x4Hyp-COL14A1: with 3 x (2S,4R)-4-hydroxyproline
  3x4Hyp-COL19A1: with 3 x (2S,4R)-4-hydroxyproline
  3x4Hyp-COL15A1(28-1388): with 3 x (2S,4R)-4-hydroxyproline
  3x4Hyp-COL16A1: with 3 x (2S,4R)-4-hydroxyproline
  3x4Hyp-COL17A1(1-1497): with 3 x (2S,4R)-4-hydroxyproline
  3x4Hyp-COL18A1(24-1754): with 3 x (2S,4R)-4-hydroxyproline
  3x4Hyp-COL20A1: with 3 x (2S,4R)-4-hydroxyproline
  3x4Hyp-COL21A1: with 3 x (2S,4R)-4-hydroxyproline
  3x4Hyp-COL22A1: with 3 x (2S,4R)-4-hydroxyproline
  3x4Hyp-COL23A1: with 3 x (2S,4R)-4-hydroxyproline
  3x4Hyp-COL24A1: with 3 x (2S,4R)-4-hydroxyproline
  3x4Hyp-COL25A1(1-654): with 3 x (2S,4R)-4-hydroxyproline
  3x4Hyp-COL26A1: with 3 x (2S,4R)-4-hydroxyproline
  3x4Hyp-COL27A1(42-1860): with 3 x (2S,4R)-4-hydroxyproline
  3x4Hyp-COL28A1: with 3 x (2S,4R)-4-hydroxyproline
  3x4Hyp-COL1A2(25-1366): with 3 x (2S,4R)-4-hydroxyproline
  3x4Hyp-COL4A2(26-1712): with 3 x (2S,4R)-4-hydroxyproline
  3x4Hyp-COL9A2: with 3 x (2S,4R)-4-hydroxyproline
  3x4Hyp-COL5A2(27-1499): with 3 x (2S,4R)-4-hydroxyproline
  3x4Hyp-COL6A2: with 3 x (2S,4R)-4-hydroxyproline
  3x4Hyp-COL8A2: with 3 x (2S,4R)-4-hydroxyproline
  3x4Hyp-COL11A2: with 3 x (2S,4R)-4-hydroxyproline
  3x4Hyp-COL4A3: with 3 x (2S,4R)-4-hydroxyproline
  3x4Hyp-COL5A3: with 3 x (2S,4R)-4-hydroxyproline
  3x4Hyp-COL6A3(26-3176): with 3 x (2S,4R)-4-hydroxyproline
  3x4Hyp-COL9A3: with 3 x (2S,4R)-4-hydroxyproline
  3x4Hyp-COL4A4: with 3 x (2S,4R)-4-hydroxyproline
  3x4Hyp-COL4A5: with 3 x (2S,4R)-4-hydroxyproline
  4Hyp-COL6A5: with (2S,4R)-4-hydroxyproline
  3x4Hyp-COL4A6: with 3 x (2S,4R)-4-hydroxyproline
  4Hyp-COL6A6: with (2S,4R)-4-hydroxyproline
  3x4Hyp-COL4A1(28-1669): with 3 x (2S,4R)-4-hydroxyproline
  Prolyl 4-hydroxylases = complex of VitC, 2 P4HB, 2 Prolyl 4-hydroxylase alpha subunits, 2 Fe2+
  VitC = L-ascorbic acid
  Prolyl 4-hydroxylase alpha subunits = any of P4HA1, P4HA2, P4HA3
PMID: 16591531, 4712181, 4346946, 9724608, 6260196, 6250440, 3227018, 19160570, 20199358, 6057106, 2543975, 9565027, 19344236, 5046811, 2537773, 5965224, 214345, 4702003, 1323838, 14500733, 5244754
Leads to: step 13

(13) P4HB:4-Hyp collagen propeptides dissociates
Inputs: 4-Hyp collagen propeptides:P4HB
Outputs: P4HB + 4-Hyp collagen propeptides
Takes place in: endoplasmic reticulum lumen
Following the formation of 4-hydroxyproline residues by prolyl 4-hydroxylase, the modified collagen chain dissociates.
PMID: 1323838
Leads to: step 16, step 14
Leads on, in another pathway, to: Association of procollagen type XIII (in Collagen chain trimerization); Association of procollagen type XIV (in Collagen chain trimerization); Association of procollagen type VI (in Collagen chain trimerization); Association of procollagen type XVI (in Collagen chain trimerization); Association of procollagen type III (in Collagen chain trimerization); Association of procollagen type XIX (in Collagen chain trimerization); Association of procollagen type V (in Collagen chain trimerization); Association of procollagen type XXIV (in Collagen chain trimerization); Association of procollagen type XXVII (in Collagen chain trimerization); Association of procollagen type IV (in Collagen chain trimerization); Association of procollagen type X (in Collagen chain trimerization); Association of procollagen type XVII (in Collagen chain trimerization); Association of procollagen type XXIII (in Collagen chain trimerization); Association of procollagen type XVIII (in Collagen chain trimerization); Association of procollagen type XII (in Collagen chain trimerization); Association of procollagen type XXVI (in Collagen chain trimerization); Association of procollagen type XXI (in Collagen chain trimerization); Association of procollagen type VII (in Collagen chain trimerization); Association of procollagen type XXII (in Collagen chain trimerization); Association of procollagen type II (in Collagen chain trimerization); Association of procollagen type IX (in Collagen chain trimerization); Association of procollagen type XX (in Collagen chain trimerization); Association of procollagen type XV (in Collagen chain trimerization); Association of procollagen type VIII (in Collagen chain trimerization); Association of procollagen type XI (in Collagen chain trimerization); Association of procollagen type I (in Collagen chain trimerization); Association of procollagen type XXV (in Collagen chain trimerization)

(14) Collagen prolyl 3-hydroxylase converts 4-Hyp collagen to 3,4-Hyp collagen
Inputs: Prolyl 3-hydroxylases:Fe2+:4-Hyp collagen propeptides + O2 + 2OG
Outputs: SUCCA + CO2 + Prolyl 3-hydroxylases:Fe2+:3,4-Hyp collagen propeptides
Takes place in: endoplasmic reticulum lumen
Catalyst: Prolyl 3-hydroxylases:Fe2+:4-Hyp collagen propeptides, procollagen-proline 3-dioxygenase activity (EC 1.14.11.7)
Collagen contains (2S,3S)-3-hydroxyproline (3-Hyp), though much less abundantly than 4-Hyp (Rhodes and Miller 1978). The 3-Hyp content of collagen is much more variable than that of 4-Hyp, varying between collagen types, tissues, developmental stages and pathological states (Kivirikko et al. 1992). It is more prevalent in type IV and V collagens at 10-15 3-Hyp residues (Bentz et al. 1983) than in Type I-III fibrillar collagens which have a single 3-Hyp residue per chain; the alpha-1 chain of type I collagen has 3-Hyp at residue 986 (Fietzek et al. 1972, Marini et al. 2007). 3-Hyp is formed from Pro in the Xaa position of Xaa-Hyp-Gly triplets (Gryder et al. 1975, Kivirikko et al. 1992). It is likely that 4-Hyp is a requirement at the second position of the triplet as 4-Hyp rich substrates are more active than 4-Hyp poor (Adams & Frank 1980). 3-Hyp has a modest effect on triple-helix stability (Jenkins et al. 2003; Mizuno et al. 2008). 3-Hyp may adjust the stability of basement membranes to enable formation of the meshwork structure, or serve as a ligand for other proteins. It is suggested to have a role in the self-assembly of collagen supramolecular structures (Weis et al. 2010).
3-Hyp is formed by prolyl 3-hydroxylase (P3H; EC 1.14.11.7), which has 3 isoforms in vertebrates. All contain an ER-retention signal but vary in their tissue expression (Vranka et al. 2009). P3H can hydroxylate prolines that precede 4-Hyp residues (Tryggvason et al. 1976) but not those that precede an unhydroxylated proline (Kivirikko & Myllla 1982, Myllyharju 2005). Like P4H, P3H requires molecular oxygen, alpha-ketoglutarate, iron(II), and ascorbate for activity. P3H1 is homologous to mammalian leprecan or growth suppressor 1 (Gros1), and forms a 3-prolyl hydroxylation complex with cartilage-associated protein (CRTAP) and a peptidyl-prolyl cis-trans isomerase, cyclophilin B (CypB), which is encoded by the PPIB gene (Vranka et al. 2004). Lack of 3-Hyp in Type I and II collagens leads to an osteogenesis imperfecta (OI)-like disease, as demonstrated by CRTAP and PPIB knock-out mice (Morello et al. 2006, Choi et al. 2009) and by mutations in human LEPRE1 (which encodes P3H1), CRTAP, and PPIB (Barnes et al. 2006, Cabral et al. 2007, van Dijk et al. 2009). The P3H1/CRTAP/CypB complex has also been shown to have chaperone activity (Ishikawa et al. 2009). P3H2 hydroxylates peptides derived from Type IV collagen more efficiently than Type I peptides and is localized to tissues that are rich in basement membrane (Tiainen et al. 2008). The effect of prolyl 3-hydroxylation on basement membrane collagens remains unknown.
In this generalized reaction, all collagen subtypes are represented as having one 3-Hyp residue.
Where:
  Prolyl 3-hydroxylases:Fe2+:4-Hyp collagen propeptides = complex of Prolyl 3-hydroxylases:Fe2+, 4-Hyp collagen propeptides
  Prolyl 3-hydroxylases:Fe2+ = complex of Prolyl 3-hydroxylases, VitC, Fe2+
  Prolyl 3-hydroxylases = any of LEPREL1 (P3H2), LEPRE1:PPIB:CRTAP, LEPREL2 (P3H3)
  LEPRE1:PPIB:CRTAP = complex of PPIB, CRTAP, P3H1
  Prolyl 3-hydroxylases:Fe2+:3,4-Hyp collagen propeptides = complex of Prolyl 3-hydroxylases:Fe2+, 3,4-Hyp collagen propeptides
  3,4-Hyp collagen propeptides = any of 3x4Hyp-3Hyp-COL1A1(23-1464), 3x4Hyp-3Hyp-COL2A1(26-1487), 3x4Hyp-3Hyp-COL3A1(24-1466), 3x4Hyp-3Hyp-COL5A1(38-1838), 3x4Hyp-3Hyp-COL6A1, 3x4Hyp-3Hyp-COL7A1, 3x4Hyp-3Hyp-COL1A2(23-1366), 3x4Hyp-3Hyp-COL4A2(26-1712), 3x4Hyp-3Hyp-COL5A2(27-1499), 3x4Hyp-3Hyp-COL6A2, 3x4Hyp-3Hyp-COL8A2, 3x4Hyp-3Hyp-COL11A2, 3x4Hyp-3Hyp-COL4A3, 3Hyp-4Hyp-COL9A3, 3x4Hyp-3Hyp-COL5A3, 3x4Hyp-3Hyp-COL6A3(26-3177), 3x4Hyp-3Hyp-COL4A4, 3x4Hyp-3Hyp-COL4A5, 3Hyp-4Hyp-COL6A5, 3x4Hyp-3Hyp-COL4A6, 3Hyp-4Hyp-COL6A6, 3x4Hyp-3Hyp-COL9A1, 3x4Hyp-3Hyp-COL8A1(28-744), 3x4Hyp-3Hyp-COL10A1, 3x4Hyp-3Hyp-COL11A1(36-1806), 3x4Hyp-3Hyp-COL12A1, 3x4Hyp-3Hyp-COL13A1, 3x4Hyp-3Hyp-COL14A1, 3x4Hyp-3Hyp-COL19A1, 3x4Hyp-3Hyp-COL15A1(28-1388), 3x4Hyp-3Hyp-COL16A1, 3x4Hyp-3Hyp-COL17A1(1-1497), 3x4Hyp-3Hyp-COL18A1(24-1754), 3x4Hyp-3Hyp-COL20A1, 3x4Hyp-3Hyp-COL21A1, 3x4Hyp-3Hyp-COL22A1, 3x4Hyp-3Hyp-COL23A1, 3x4Hyp-3Hyp-COL24A1, 3x4Hyp-3Hyp-COL25A1(1-654), 3x4Hyp-3Hyp-COL26A1, 3x4Hyp-3Hyp-COL27A1(42-1860), 3x4Hyp-3Hyp-COL28A1, 3x4Hyp-3Hyp-COL9A2, 3x4Hyp-3Hyp-COL4A1(28-1669)
  3x4Hyp-3Hyp-COL1A1(23-1464): with 3 x (2S,4R)-4-hydroxyproline, (2S,3S)-3-hydroxyproline
  3x4Hyp-3Hyp-COL2A1(26-1487): with 3 x (2S,4R)-4-hydroxyproline, (2S,3S)-3-hydroxyproline
  3x4Hyp-3Hyp-COL3A1(24-1466): with 3 x (2S,4R)-4-hydroxyproline, (2S,3S)-3-hydroxyproline
  3x4Hyp-3Hyp-COL5A1(38-1838): with 3 x (2S,4R)-4-hydroxyproline, (2S,3S)-3-hydroxyproline
  3x4Hyp-3Hyp-COL6A1: with 3 x (2S,4R)-4-hydroxyproline, (2S,3S)-3-hydroxyproline
  3x4Hyp-3Hyp-COL7A1: with 3 x (2S,4R)-4-hydroxyproline, (2S,3S)-3-hydroxyproline
  3x4Hyp-3Hyp-COL1A2(23-1366): with 3 x (2S,4R)-4-hydroxyproline, (2S,3S)-3-hydroxyproline
  3x4Hyp-3Hyp-COL4A2(26-1712): with 3 x (2S,4R)-4-hydroxyproline, (2S,3S)-3-hydroxyproline
  3x4Hyp-3Hyp-COL5A2(27-1499): with 3 x (2S,4R)-4-hydroxyproline, (2S,3S)-3-hydroxyproline
  3x4Hyp-3Hyp-COL6A2: with 3 x (2S,4R)-4-hydroxyproline, (2S,3S)-3-hydroxyproline
  3x4Hyp-3Hyp-COL8A2: with 3 x (2S,4R)-4-hydroxyproline, (2S,3S)-3-hydroxyproline
  3x4Hyp-3Hyp-COL11A2: with 3 x (2S,4R)-4-hydroxyproline, (2S,3S)-3-hydroxyproline
  3x4Hyp-3Hyp-COL4A3: with 3 x (2S,4R)-4-hydroxyproline, (2S,3S)-3-hydroxyproline
  3Hyp-4Hyp-COL9A3: with (2S,4R)-4-hydroxyproline, (2S,3S)-3-hydroxyproline
  3x4Hyp-3Hyp-COL5A3: with 3 x (2S,4R)-4-hydroxyproline, (2S,3S)-3-hydroxyproline
  3x4Hyp-3Hyp-COL6A3(26-3177): with 3 x (2S,4R)-4-hydroxyproline, (2S,3S)-3-hydroxyproline
  3x4Hyp-3Hyp-COL4A4: with 3 x (2S,4R)-4-hydroxyproline, (2S,3S)-3-hydroxyproline
  3x4Hyp-3Hyp-COL4A5: with 3 x (2S,4R)-4-hydroxyproline, (2S,3S)-3-hydroxyproline
  3Hyp-4Hyp-COL6A5: with (2S,4R)-4-hydroxyproline, (2S,3S)-3-hydroxyproline
  3x4Hyp-3Hyp-COL4A6: with 3 x (2S,4R)-4-hydroxyproline, (2S,3S)-3-hydroxyproline
  3Hyp-4Hyp-COL6A6: with (2S,4R)-4-hydroxyproline, (2S,3S)-3-hydroxyproline
  3x4Hyp-3Hyp-COL9A1: with 3 x (2S,4R)-4-hydroxyproline, (2S,3S)-3-hydroxyproline
  3x4Hyp-3Hyp-COL8A1(28-744): with 3 x (2S,4R)-4-hydroxyproline, (2S,3S)-3-hydroxyproline
  3x4Hyp-3Hyp-COL10A1: with 3 x (2S,4R)-4-hydroxyproline, (2S,3S)-3-hydroxyproline
  3x4Hyp-3Hyp-COL11A1(36-1806): with 3 x (2S,4R)-4-hydroxyproline, (2S,3S)-3-hydroxyproline
  3x4Hyp-3Hyp-COL12A1: with 3 x (2S,4R)-4-hydroxyproline, (2S,3S)-3-hydroxyproline
  3x4Hyp-3Hyp-COL13A1: with 3 x (2S,4R)-4-hydroxyproline, (2S,3S)-3-hydroxyproline
  3x4Hyp-3Hyp-COL14A1: with 3 x (2S,4R)-4-hydroxyproline, (2S,3S)-3-hydroxyproline
  3x4Hyp-3Hyp-COL19A1: with 3 x (2S,4R)-4-hydroxyproline, (2S,3S)-3-hydroxyproline
  3x4Hyp-3Hyp-COL15A1(28-1388): with 3 x (2S,4R)-4-hydroxyproline, (2S,3S)-3-hydroxyproline
  3x4Hyp-3Hyp-COL16A1: with 3 x (2S,4R)-4-hydroxyproline, (2S,3S)-3-hydroxyproline
  3x4Hyp-3Hyp-COL17A1(1-1497): with 3 x (2S,4R)-4-hydroxyproline, (2S,3S)-3-hydroxyproline
  3x4Hyp-3Hyp-COL18A1(24-1754): with 3 x (2S,4R)-4-hydroxyproline, (2S,3S)-3-hydroxyproline
  3x4Hyp-3Hyp-COL20A1: with 3 x (2S,4R)-4-hydroxyproline, (2S,3S)-3-hydroxyproline
  3x4Hyp-3Hyp-COL21A1: with 3 x (2S,4R)-4-hydroxyproline, (2S,3S)-3-hydroxyproline
  3x4Hyp-3Hyp-COL22A1: with 3 x (2S,4R)-4-hydroxyproline, (2S,3S)-3-hydroxyproline
  3x4Hyp-3Hyp-COL23A1: with 3 x (2S,4R)-4-hydroxyproline, (2S,3S)-3-hydroxyproline
  3x4Hyp-3Hyp-COL24A1: with 3 x (2S,4R)-4-hydroxyproline, (2S,3S)-3-hydroxyproline
  3x4Hyp-3Hyp-COL25A1(1-654): with 3 x (2S,4R)-4-hydroxyproline, (2S,3S)-3-hydroxyproline
  3x4Hyp-3Hyp-COL26A1: with 3 x (2S,4R)-4-hydroxyproline, (2S,3S)-3-hydroxyproline
  3x4Hyp-3Hyp-COL27A1(42-1860): with 3 x (2S,4R)-4-hydroxyproline, (2S,3S)-3-hydroxyproline
  3x4Hyp-3Hyp-COL28A1: with 3 x (2S,4R)-4-hydroxyproline, (2S,3S)-3-hydroxyproline
  3x4Hyp-3Hyp-COL9A2: with 3 x (2S,4R)-4-hydroxyproline, (2S,3S)-3-hydroxyproline
  3x4Hyp-3Hyp-COL4A1(28-1669): with 3 x (2S,4R)-4-hydroxyproline, (2S,3S)-3-hydroxyproline
PMID: 6210830, 6250440, 17192541, 6574478, 4343807, 19021759, 194596, 17055431, 17277775, 164442, 19781681, 19652424, 19997487, 19419969, 15044469, 18487197, 19940144, 17630507, 12785781, 687595
Leads to: step 15

(15) Prolyl 3-hydroxylases:Fe2+:3,4-Hyp collagen propeptides dissociates
Inputs: Prolyl 3-hydroxylases:Fe2+:3,4-Hyp collagen propeptides
Outputs: Prolyl 3-hydroxylases:Fe2+ + 3,4-Hyp collagen propeptides
Takes place in: endoplasmic reticulum lumen
Following the formation of 3-hydroxyproline residues by prolyl 3-hydroxylase, the modified collagen chain dissociates.
PMID: 15044469
Leads on, in another pathway, to: Association of procollagen type XIII (in Collagen chain trimerization); Association of procollagen type XIV (in Collagen chain trimerization); Association of procollagen type VI (in Collagen chain trimerization); Association of procollagen type XVI (in Collagen chain trimerization); Association of procollagen type III (in Collagen chain trimerization); Association of procollagen type XIX (in Collagen chain trimerization); Association of procollagen type V (in Collagen chain trimerization); Association of procollagen type XXIV (in Collagen chain trimerization); Association of procollagen type XXVII (in Collagen chain trimerization); Association of procollagen type IV (in Collagen chain trimerization); Association of procollagen type X (in Collagen chain trimerization); Association of procollagen type XVII (in Collagen chain trimerization); Association of procollagen type XXIII (in Collagen chain trimerization); Association of procollagen type XVIII (in Collagen chain trimerization); Association of procollagen type XII (in Collagen chain trimerization); Association of procollagen type XXVI (in Collagen chain trimerization); Association of procollagen type XXI (in Collagen chain trimerization); Association of procollagen type VII (in Collagen chain trimerization); Association of procollagen type XXII (in Collagen chain trimerization); Association of procollagen type II (in Collagen chain trimerization); Association of procollagen type IX (in Collagen chain trimerization); Association of procollagen type XX (in Collagen chain trimerization); Association of procollagen type XV (in Collagen chain trimerization); Association of procollagen type VIII (in Collagen chain trimerization); Association of procollagen type XI (in Collagen chain trimerization); Association of procollagen type I (in Collagen chain trimerization); Association of procollagen type XXV (in Collagen chain trimerization)

(16) P3HB binds 4-Hyp-collagen propeptides
Inputs: Prolyl 3-hydroxylases:Fe2+ + 4-Hyp collagen propeptides
Outputs: Prolyl 3-hydroxylases:Fe2+:4-Hyp collagen propeptides
Takes place in: endoplasmic reticulum lumen
Collagen contains (2S,3S)-3-hydroxyproline (3-Hyp), though much less abundantly than 4-Hyp (Rhodes and Miller 1978). The 3-Hyp content of collagen is much more variable than that of 4-Hyp, varying between collagen types, tissues, developmental stages and pathological states (Kivirikko et al. 1992). It is more prevalent in type IV and V collagens at 10-15 3-Hyp residues (Bentz et al. 1983) than in Type I-III fibrillar collagens which have a single 3-Hyp residue per chain; the alpha-1 chain of type I collagen has 3-Hyp at residue 986 (Fietzek et al. 1972, Marini et al. 2007). 3-Hyp is formed from Pro in the Xaa position of Xaa-Hyp-Gly triplets (Gryder et al. 1975, Kivirikko et al. 1992). It is likely that 4-Hyp is a requirement at the second position of the triplet as 4-Hyp rich substrates are more active than 4-Hyp poor (Adams & Frank 1980). 3-Hyp has a modest effect on triple-helix stability (Jenkins et al. 2003; Mizuno et al. 2008). 3-Hyp may adjust the stability of basement membranes to enable formation of the meshwork structure, or serve as a ligand for other proteins. It is suggested to have a role in the self-assembly of collagen supramolecular structures (Weis et al. 2010).
3-Hyp is formed by prolyl 3-hydroxylase (P3H; EC 1.14.11.7), which has 3 isoforms in vertebrates. All contain an ER-retention signal but vary in their tissue expression (Vranka et al. 2009). P3H can hydroxylate prolines that precede 4-Hyp residues (Tryggvason et al. 1976) but not those that precede an unhydroxylated proline (Kivirikko & Myllla 1982, Myllyharju 2005). Like P4H, P3H requires molecular oxygen, alpha-ketoglutarate, iron(II), and ascorbate for activity. P3H1 is homologous to mammalian leprecan or growth suppressor 1 (Gros1), and forms a 3-prolyl hydroxylation complex with cartilage-associated protein (CRTAP) and a peptidyl-prolyl cis-trans isomerase, cyclophilin B (CypB), which is encoded by the PPIB gene (Vranka et al. 2004). Lack of 3-Hyp in Type I and II collagens leads to an osteogenesis imperfecta (OI)-like disease, as demonstrated by CRTAP and PPIB knock-out mice (Morello et al. 2006, Choi et al. 2009) and by mutations in human LEPRE1 (which encodes P3H1), CRTAP, and PPIB (Barnes et al. 2006, Cabral et al. 2007, van Dijk et al. 2009). The P3H1/CRTAP/CypB complex has also been shown to have chaperone activity (Ishikawa et al. 2009). P3H2 hydroxylates peptides derived from Type IV collagen more efficiently than Type I peptides and is localized to tissues that are rich in basement membrane (Tiainen et al. 2008). The effect of prolyl 3-hydroxylation on basement membrane collagens remains unknown.
PMID: 6210830, 6250440, 17192541, 6574478, 4343807, 19021759, 194596, 17055431, 17277775, 164442, 19781681, 19652424, 19997487, 19419969, 18487197, 15044469, 19940144, 17630507, 12785781, 687595

(17) Dimerization of procollagen type VI
Inputs: 2 Collagen type VI
Outputs: Collagen type VI dimer
Takes place in: endoplasmic reticulum lumen
Collagen type VI forms dimers and tetramers before secretion (Furthmayr et al. 1983, von der Mark et al. 1984, Engel et al. 1985, Colombatti et al. 1987). The monomers associate in antiparallel with a 30nm axial shift, intertwining 4 or 5 times (Furthmayr et al. 1983). These associate laterally to form tetramers (Furthmayr et al. 1983, von der Mark et al. 1984)The tetramers associate to form microfibrils in a non-covalent manner, presumed to be mediated through A domain interactions (Baldock et al. 2003). Collagen type VI chains are extensively post translationally modifed by the hydroxylation of proline and lysine residues (Myllyharju & Kivirikko 2004) and subsequent glycosylation of hydroxylysine, thought to be essential for tetramer formation and secretion (Sipila et al. 2007).
Where:
  Collagen type VI = complex of Alpha-1(VI) chains, Alpha-3-6(VI) propeptides, Alpha-2(VI) chains
  Alpha-1(VI) chains = any of 3x4Hyp-3Hyp-GalHyl-COL6A1, 3x4Hyp-3Hyp-5Hyl-COL6A1, 3x4Hyp-3Hyp-GlcGalHyl-COL6A1, 3x4Hyp-3Hyp-COL6A1, 3x4Hyp-GalHyl-COL6A1, 3x4Hyp-5Hyl-COL6A1, 3x4Hyp-GlcGalHyl-COL6A1, 3x4Hyp-COL6A1, GalHyl-COL6A1, 5Hyl-COL6A1, COL6A1, GlcGalHyl-COL6A1
  3x4Hyp-3Hyp-GalHyl-COL6A1: with 3 x (2S,4R)-4-hydroxyproline, (2S,3S)-3-hydroxyproline, O5-galactosyl-L-hydroxylysine
  3x4Hyp-3Hyp-5Hyl-COL6A1: with 3 x (2S,4R)-4-hydroxyproline, (2S,3S)-3-hydroxyproline, (2S,5R)-5-hydroxylysine
  3x4Hyp-3Hyp-GlcGalHyl-COL6A1: with 3 x (2S,4R)-4-hydroxyproline, (2S,3S)-3-hydroxyproline, O5-glucosylgalactosyl-L-hydroxylysine
  3x4Hyp-GalHyl-COL6A1: with 3 x (2S,4R)-4-hydroxyproline, O5-galactosyl-L-hydroxylysine
  3x4Hyp-5Hyl-COL6A1: with 3 x (2S,4R)-4-hydroxyproline, (2S,5R)-5-hydroxylysine
  3x4Hyp-GlcGalHyl-COL6A1: with 3 x (2S,4R)-4-hydroxyproline, O5-glucosylgalactosyl-L-hydroxylysine
  GalHyl-COL6A1: with O5-galactosyl-L-hydroxylysine
  5Hyl-COL6A1: with (2S,5R)-5-hydroxylysine
  GlcGalHyl-COL6A1: with O5-glucosylgalactosyl-L-hydroxylysine
  Alpha-3-6(VI) propeptides = any of Alpha-3(VI) propeptides, Alpha-5(VI) propeptides, Alpha-6(VI) propeptides
  Alpha-3(VI) propeptides = any of 3x4Hyp-3Hyp-GalHyl-COL6A3(26-3177
), 3x4Hyp-3Hyp-5Hyl-COL6A3(26-3177), 3x4Hyp-3Hyp-GlcGalHyl-COL6A3(26-3177), 3x4Hyp-3Hyp-COL6A3(26-3177), 3x4Hyp-GalHyl-COL6A3(26-3177), 3x4Hyp-5Hyl-COL6A3(26-3177), 3x4Hyp-GlcGalHyl-COL6A3(26-3177), 3x4Hyp-COL6A3(26-3176), GalHyl-COL6A3(26-3177), 5Hyl-COL6A3(26-3177), COL6A3(26-3177), GlcGalHyl-COL6A3(26-3177)
  3x4Hyp-3Hyp-GalHyl-COL6A3(26-3177
): with 3 x (2S,4R)-4-hydroxyproline, (2S,3S)-3-hydroxyproline, O5-galactosyl-L-hydroxylysine
  3x4Hyp-3Hyp-5Hyl-COL6A3(26-3177): with 3 x (2S,4R)-4-hydroxyproline, (2S,3S)-3-hydroxyproline, (2S,5R)-5-hydroxylysine
  3x4Hyp-3Hyp-GlcGalHyl-COL6A3(26-3177): with 3 x (2S,4R)-4-hydroxyproline, (2S,3S)-3-hydroxyproline, O5-glucosylgalactosyl-L-hydroxylysine
  3x4Hyp-GalHyl-COL6A3(26-3177): with 3 x (2S,4R)-4-hydroxyproline, O5-galactosyl-L-hydroxylysine
  3x4Hyp-5Hyl-COL6A3(26-3177): with 3 x (2S,4R)-4-hydroxyproline, (2S,5R)-5-hydroxylysine
  3x4Hyp-GlcGalHyl-COL6A3(26-3177): with 3 x (2S,4R)-4-hydroxyproline, O5-glucosylgalactosyl-L-hydroxylysine
  GalHyl-COL6A3(26-3177): with O5-galactosyl-L-hydroxylysine
  5Hyl-COL6A3(26-3177): with (2S,5R)-5-hydroxylysine
  GlcGalHyl-COL6A3(26-3177): with O5-glucosylgalactosyl-L-hydroxylysine
  Alpha-5(VI) propeptides = any of 3Hyp-4Hyp-GalHyl-COL6A5, 3Hyp-4Hyp-5Hyl-COL6A5, 3Hyp-4Hyp-GlcGalHyl-COL6A5, 3Hyp-4Hyp-COL6A5, 4Hyp-GalHyl-COL6A5, 4Hyp-5Hyl-COL6A5, 4Hyp-GlcGalHyl-COL6A5, 4Hyp-COL6A5, GalHyl-COL6A5, 5Hyl-COL6A5, GlcGalHyl-COL6A5, COL6A5
  3Hyp-4Hyp-GalHyl-COL6A5: with (2S,4R)-4-hydroxyproline, (2S,3S)-3-hydroxyproline, O5-galactosyl-L-hydroxylysine
  3Hyp-4Hyp-5Hyl-COL6A5: with (2S,4R)-4-hydroxyproline, (2S,3S)-3-hydroxyproline, (2S,5R)-5-hydroxylysine
  3Hyp-4Hyp-GlcGalHyl-COL6A5: with (2S,4R)-4-hydroxyproline, (2S,3S)-3-hydroxyproline, O5-glucosylgalactosyl-L-hydroxylysine
  4Hyp-GalHyl-COL6A5: with (2S,4R)-4-hydroxyproline, O5-galactosyl-L-hydroxylysine
  4Hyp-5Hyl-COL6A5: with (2S,4R)-4-hydroxyproline, (2S,5R)-5-hydroxylysine
  4Hyp-GlcGalHyl-COL6A5: with (2S,4R)-4-hydroxyproline, O5-glucosylgalactosyl-L-hydroxylysine
  GalHyl-COL6A5: with O5-galactosyl-L-hydroxylysine
  5Hyl-COL6A5: with (2S,5R)-5-hydroxylysine
  GlcGalHyl-COL6A5: with O5-glucosylgalactosyl-L-hydroxylysine
  Alpha-6(VI) propeptides = any of 3Hyp-4Hyp-GalHyl-COL6A6, 3Hyp-4Hyp-5Hyl-COL6A6, 3Hyp-4Hyp-GlcGalHyl-COL6A6, 3Hyp-4Hyp-COL6A6, 4Hyp-GalHyl-COL6A6, 4Hyp-5Hyl-COL6A6, 4Hyp-GlcGalHyl-COL6A6, 4Hyp-COL6A6, GalHyl-COL6A6, 5Hyl-COL6A6, COL6A6, GlcGalHyl-COL6A6
  3Hyp-4Hyp-GalHyl-COL6A6: with (2S,4R)-4-hydroxyproline, (2S,3S)-3-hydroxyproline, O5-galactosyl-L-hydroxylysine
  3Hyp-4Hyp-5Hyl-COL6A6: with (2S,4R)-4-hydroxyproline, (2S,3S)-3-hydroxyproline, (2S,5R)-5-hydroxylysine
  3Hyp-4Hyp-GlcGalHyl-COL6A6: with (2S,4R)-4-hydroxyproline, (2S,3S)-3-hydroxyproline, O5-glucosylgalactosyl-L-hydroxylysine
  4Hyp-GalHyl-COL6A6: with (2S,4R)-4-hydroxyproline, O5-galactosyl-L-hydroxylysine
  4Hyp-5Hyl-COL6A6: with (2S,4R)-4-hydroxyproline, (2S,5R)-5-hydroxylysine
  4Hyp-GlcGalHyl-COL6A6: with (2S,4R)-4-hydroxyproline, O5-glucosylgalactosyl-L-hydroxylysine
  GalHyl-COL6A6: with O5-galactosyl-L-hydroxylysine
  5Hyl-COL6A6: with (2S,5R)-5-hydroxylysine
  GlcGalHyl-COL6A6: with O5-glucosylgalactosyl-L-hydroxylysine
  Alpha-2(VI) chains = any of 3x4Hyp-3Hyp-GalHyl-COL6A2(257-1019), 3x4Hyp-3Hyp-5Hyl-COL6A2, 3x4Hyp-3Hyp-GlcGalHyl-COL6A2, 3x4Hyp-3Hyp-COL6A2, 3x4Hyp-GalHyl-COL6A2, 3x4Hyp-5Hyl-COL6A2, 3x4Hyp-GlcGalHyl-COL6A2, 3x4Hyp-COL6A2, GalHyl-COL6A2, 5Hyl-COL6A2, COL6A2, GlcGalHyl-COL6A2
  3x4Hyp-3Hyp-GalHyl-COL6A2(257-1019): with 3 x (2S,4R)-4-hydroxyproline, (2S,3S)-3-hydroxyproline, O5-galactosyl-L-hydroxylysine
  3x4Hyp-3Hyp-5Hyl-COL6A2: with 3 x (2S,4R)-4-hydroxyproline, (2S,3S)-3-hydroxyproline, (2S,5R)-5-hydroxylysine
  3x4Hyp-3Hyp-GlcGalHyl-COL6A2: with 3 x (2S,4R)-4-hydroxyproline, (2S,3S)-3-hydroxyproline, O5-glucosylgalactosyl-L-hydroxylysine
  3x4Hyp-GalHyl-COL6A2: with 3 x (2S,4R)-4-hydroxyproline, O5-galactosyl-L-hydroxylysine
  3x4Hyp-5Hyl-COL6A2: with 3 x (2S,4R)-4-hydroxyproline, (2S,5R)-5-hydroxylysine
  3x4Hyp-GlcGalHyl-COL6A2: with 3 x (2S,4R)-4-hydroxyproline, O5-glucosylgalactosyl-L-hydroxylysine
  GalHyl-COL6A2: with O5-galactosyl-L-hydroxylysine
  5Hyl-COL6A2: with (2S,5R)-5-hydroxylysine
  GlcGalHyl-COL6A2: with O5-glucosylgalactosyl-L-hydroxylysine
  Collagen type VI dimer = complex of 2 Collagen type VI
PMID: 12823969, 14698617, 3938630, 12473679, 6432530, 3117786, 17873278, 6307276
Leads to: step 18

(18) Tetramerization of procollagen VI
Inputs: 2 Collagen type VI dimer
Outputs: Collagen type VI tetramer
Takes place in: endoplasmic reticulum lumen
Collagen VI dimers combine to form tetramers before secretion (Furthmayr et al. 1983, von der Mark et al. 1984, Engel et al. 1985, Engvall et al. 1986, Colombatti et al. 1987). Collagen type VI chains are extensively post translationally modifed by the hydroxylation of proline and lysine residues (Myllyharju & Kivirikko 2004) and subsequent glycosylation of hydroxylysine, thought to be essential for tetramer formation and secretion (Sipila et al. 2007).
Where:
  Collagen type VI tetramer = complex of 2 Collagen type VI dimer
PMID: 3456350, 14698617, 3938630, 6432530, 3117786, 17873278, 6307276